Caption: A metabolic switch in carbon source for lipid synthesis. (A) Under conditions when mitochondrial respiration is fully functional, glucose is the major source of carbons for acetyl-CoA to synthesize lipids. The yellow block arrow indicates the route of carbons from glucose to lipids. The blue block arrow indicates oxidative glutamine metabolism (anaplerosis). The green block arrow shows the metabolic pathway of citrate generated from glucose-derived acetyl-CoA and glutamine-derived oxaloacetate. (B) Under conditions where HIF is stabilized (such as hypoxia or upon VHL deletion) or when mitochondrial respiration is limited, glutamine predominantly provides carbons for lipogenic acetyl-CoA either via cytoplasmic IDH1 (yellow block arrow) or mitochondrial IDH2 (orange block arrow). This pathway is referred to as reductive glutamine metabolism. The exact route of glutamine to acetyl-CoA most likely depends on the extend of mitochondrial respiration. In red and green are processes or compounds that promote or prevent reductive glutamine metabolism, respectively. Key enzymes are represented in blue boxes and their name abbreviations are described in the text.
Paper: Breathless cancer cells get fat on glutamine. Dimitrios Anastasiou, et al. Cell Res. 2012 Mar;22(3):443-446. PMC3292290, F1
Pathway figure: Metabolic switch in carbon source for lipid synthesis
